A compound

## Properties
- Formula: C6H12O6
- Exact mass: 180.0634
- Mol weight: 180.16

## Pathways
- Phosphotransferase system (PTS) (map02060)

Name of this compound: Sorbose
KEGG compound C01452
Also called: xylo-Hexulose

## Comment
- Relative configuration
- D-Sorbose
- L-Sorbose

## Cross-references
- CAS: 3615-39-2
- PubChem: 4629
- PDB-CCD: SDD[PDBj]
- NIKKAJI: J4.280C
